# 7-Cyano-7-carbaguanine + 5-Phospho-alpha-D-ribose 1-diphosphate <=> 7-Cyano-7-deazaguanosine-5'-monophosphate + Diphosphate
KEGG reaction R13809

Equation:
7-Cyano-7-carbaguanine + 5-Phospho-alpha-D-ribose 1-diphosphate <=> 7-Cyano-7-deazaguanosine-5'-monophosphate + Diphosphate

Substrate-product pairs:
  7-Cyano-7-carbaguanine / 7-Cyano-7-deazaguanosine-5'-monophosphate (RC00063)

Pathways:
  Biosynthesis of various antibiotics (map00998)

Enzymes:
  (EC 2.4.2.-)

Orthologs:
  K29334 (K29334)

Comment:
  phosphoribosylpyrophosphate transferase

References:
  McCarty RM and Bandarian V. Deciphering deazapurine biosynthesis: pathway for pyrrolopyrimidine nucleosides toyocamycin and sangivamycin. Chem Biol 15:790-8 (2008) PMID:18721750
